Curated chemical-gene interactions, Comparative Toxicogenomics Database
Organism: Mus musculus

The compound results in decreased activity of protein:
- Parp1 (PMID 24689276)

Interactions in context:
- [Lipopolysaccharides co-treated with the compound] results in decreased expression of IL1B protein (PMID 33375440)

Effects on cell and tissue processes:
- the compound results in decreased cellular metabolic process, in Skin, Cell Line, Tumor (PMID 24689276)
- the compound results in decreased DNA biosynthetic process, in Skin, Cell Line, Tumor (PMID 24689276)

Compound: 7alpha,8beta-dihydroxydeepoxysarcophine (MeSH C000588503)
